SynGO synapse annotation of Nxph4
Organism: Mus musculus
Type: Gene Ontology causal activity model
Rationale: Figure 3C: "We established that Nxph4 is indeed glycosylated as its molecular weight was reduced with glycosidase treatment or when all of the four asparagine glycosylation sites were mutated to glutamine (Nxph4-4Q-HA, Figure 3C and D)." Figure 3F: Immunoblotting analysis of fractions derived from cerebellar synaptosomal preparation detects Nxph4-3xFLAG in the synaptosomes. Figure 4: IP+WB on synaptosomes (tissue used: olfactory bulb, hypothalamus, midbrain, hindbrain, and the cerebellum) showed Nxph4 and α-neurexin interact. Reverse-IP on brain lysates.. Experimental description: M&M: "Mouse cerebral cortices were removed from E16.5 embryos of wild type FVB mice and dissociated"

Annotated activities:
1. activity of Nxph4 [PMID 31524598]
   occurs in: synapse (part of cerebral cortex) [PMID 31524598]

Gene products: Nxph4